Organism: Mycolicibacterium smegmatis (strain ATCC 700084 / mc(2)155) (Mycobacterium smegmatis)

Member: Glutamate--cysteine ligase EgtA, gene egtA (MSMEG_6250), UniProt A0R5N1, EC 6.3.2.2
  L-cysteine + L-glutamate + ATP = gamma-L-glutamyl-L-cysteine + ADP + phosphate + H(+) [RHEA:13285]
  Evidence for the pathway: curator inference (PMID:20420449)
Member: Hercynine oxygenase, gene egtB (MSMEG_6249), UniProt A0R5N0, EC 1.14.99.50
  gamma-L-glutamyl-L-cysteine + hercynine + O2 = gamma-L-glutamyl-hercynylcysteine S-oxide + H2O [RHEA:42672] PMID:20420449, PMID:25597398
  Cofactors: Fe(2+)
  Function: Catalyzes the oxidative sulfurization of hercynine (N-alpha,N-alpha,N-alpha-trimethyl-L-histidine) into hercynyl-gamma-L-glutamyl-L-cysteine sulfoxide, a step in the biosynthesis pathway of ergothioneine. Cannot use the alternative thiols cysteine, N-acetylcysteine, or glutathione instead of gamma-glutamylcysteine as substrates, and histidine is a poor sulfur acceptor substrate compared to hercynine.
  Evidence for the pathway: curator inference (PMID:20420449)
Member: Gamma-glutamyl-hercynylcysteine sulfoxide hydrolase, gene egtC (MSMEG_6248), UniProt A0R5M9, EC 3.5.1.118
  gamma-L-glutamyl-hercynylcysteine S-oxide + H2O = S-(hercyn-2-yl)-L-cysteine S-oxide + L-glutamate [RHEA:42684] PMID:20420449
  Function: Catalyzes the hydrolysis of the gamma-glutamyl amide bond of hercynyl-gamma-L-glutamyl-L-cysteine sulfoxide to produce hercynylcysteine sulfoxide, a step in the biosynthesis pathway of ergothioneine.
  Evidence for the pathway: curator inference (PMID:20420449)
Member: Histidine N-alpha-methyltransferase, gene egtD (MSMEG_6247), UniProt A0R5M8, EC 2.1.1.44
  L-histidine + 3 S-adenosyl-L-methionine = hercynine + 3 S-adenosyl-L-homocysteine + 3 H(+) [RHEA:38471] PMID:20420449, PMID:25404173
  Evidence for the pathway: experimental (PMID:23629716, PMID:20420449)
Member: Hercynylcysteine sulfoxide lyase, gene egtE (MSMEG_6246), UniProt A0R5M7, EC 4.4.1.36
  S-(hercyn-2-yl)-L-cysteine S-oxide + AH2 + H(+) => ergothioneine + pyruvate + A + NH4(+) [RHEA:42688] PMID:26149121, PMID:38072054
  S-(hercyn-2-yl)-L-cysteine S-oxide + H2O => 2-sulfenohercynine + pyruvate + NH4(+) [RHEA:52780] PMID:26149121
  Cofactors: pyridoxal 5'-phosphate
  Function: Catalyzes a C-S bond cleavage, converting hercynylcysteine sulfoxide to 2-sulfenohercynine, a sulfenic acid intermediate that can be spontaneously reduced to ergothioneine (PubMed:26149121, PubMed:38072054). Ergothioneine is a secreted antioxidant that protects mycobacterium from oxidative stress.
  Evidence for the pathway: curator inference (PMID:20420449)

Pathway: ergothioneine biosynthesis (amino-acid biosynthesis) in Mycolicibacterium smegmatis (strain ATCC 700084 / mc(2)155) (Mycobacterium smegmatis).
